Chronic activation of immune-related signaling pathways in the aging microenvironment
Immunoregulatory mechanisms in the aging microenvironment: Targeting the senescence-associated secretory phenotype for cancer immunotherapy. Haojun Wang, et al. Acta Pharm Sin B. 2025 Sep;15(9). PMC12491696, F4

Chronic activation of immune-related signaling pathways in the aging microenvironment. In the aging microenvironment, dysfunctional mitochondria accumulate over time, leading to elevated levels of ROS. This oxidative stress triggers cell cycle arrest, NF-κB activation, and other changes closely associated with tumor progression. Transcription mediated by NF-κB, combined with mTOR-dependent translation, drives the robust secretion of SASP-associated inflammatory cytokines, chemokines, angiogenic growth factors, and ECM degradation signals. Oxidative stress also promotes the cytoplasmic translocation of PPARγ via the MEK-1 signaling pathway, resulting in increased secretion of TNF-α. TNF-α enhances the invasiveness and metastatic potential of tumor cells. Chronic activation of the STING signaling pathway creates an immunosuppressive microenvironment by upregulating the non-canonical NF-κB pathway, thereby promoting metastasis. Furthermore, STING contributes to immune evasion by regulating PD-L1 expression on tumor cells and inducing autophagy in immune cells. These interconnected signaling pathways highlight how mitochondrial dysfunction, ROS accumulation, and chronic inflammatory signaling sustain tumor progression and suppress anti-tumor immunity within the senescent tumor microenvironment

Candidate Homo sapiens genes, from OCR of the figure and alias matching: EBP, CGAS, MTOR, TAM
